1-ethynylpyrene
Mus musculus, Comparative Toxicogenomics Database, MeSH C042881

1-ethynylpyrene results in increased localization of protein:
- Ahr (PMID 10581206)

1-ethynylpyrene results in decreased activity of protein:
- Cyp1b1 (PMID 10581206)

1-ethynylpyrene results in increased expression of mRNA:
- Cyp1b1 (PMID 10581206)

Interactions in context:
- 1-ethynylpyrene results in increased activity of [AHR protein co-treated with ARNT protein] (PMID 10581206)
- AHR protein promotes the reaction [1-ethynylpyrene results in increased expression of CYP1B1 mRNA] (PMID 10581206)
- 1-ethynylpyrene inhibits the reaction [CYP1B1 protein results in increased metabolism of 9,10-Dimethyl-1,2-benzanthracene] (PMID 10581206)
- Carbon Monoxide promotes the reaction [1-ethynylpyrene results in increased expression of CYP1B1 mRNA] (PMID 10581206)
